EC 1.3.1.10: enoyl-[acyl-carrier-protein] reductase (NADPH, Si-specific) (BRENDA) (part 1 of 2)
Synonyms: 1-cyclohexenylcarbonyl coenzyme A reductase, 2-enoyl thioester reductase, 2-trans-enoyl-ACP reductase, acyl-ACP dehydrogenase, beta-ketoacyl reductase, enoyl acyl-carrier-protein reductase, enoyl reductase, enoyl thioester reductase, enoyl-ACP reductase, enoyl-ACP reductase III, enoyl-ACP-reductase II, enoyl-acyl carrier protein reductase, enoyl-[acyl carrier protein] reductase, enoyl-[acyl-carrier-protein] reductase, ENR, Etr1p, fabG4, FabI, FabK, FabL, More, Mrf1p, NADPH 2-enoyl Co A reductase, reductase, enoyl-[acyl carrier protein] (reduced nicotinamide adenine dinucleotide phosphate), trans-enoyl-[acyl-carrier-protein] reductase, YgaA
MetaCyc pathways: anteiso-branched-chain fatty acid biosynthesis; cyclohexane-1-carboxyl-CoA biosynthesis; even iso-branched-chain fatty acid biosynthesis; fatty acid elongation -- saturated; octanoyl-[acyl-carrier protein] biosynthesis (mitochondria, yeast); odd iso-branched-chain fatty acid biosynthesis; palmitate biosynthesis III; tetradecanoate biosynthesis (mitochondria)
KEGG pathways: Fatty acid biosynthesis; Fatty acid elongation

Protein in Staphylococcus aureus: fabI (Q9RMI3) (as there is no information concerning the stereochemistry of hydrogen transfer from NADPH to substrate an appointment to EC 1.3.1.10 or EC 1.3.1.39 is impossible) [Heath 2000a]; studied in [Xu 2008, Kwon 2009, Yao 2013]
Natural substrates and products in Staphylococcus aureus: part of fatty acid synthesis reducing double bonds of a great varity of acyl thioesters [Heath 2000a]
Substrates and products in Staphylococcus aureus: crotonyl-N-acetyl-cysteamine + NADPH -> butyryl-N-acetyl-cysteamine + NADP+ [Heath 2000a]; octenoyl-N-acetyl-cysteamine + NADPH -> octanoyl-N-acetyl-cysteamine + NADP+ [Heath 2000a]; crotonyl-N-acetyl-cysteamine + NADPH + H+ -> butyryl-N-acetyl-cysteamine + NADP+ [Xu 2008]; crotonyl-[Staphylococcus aureus acyl carrier protein] + NADPH + H+ -> butyryl-[Staphylococcus aureus acyl carrier protein] + NADP+ [Xu 2008]; dodec-2-enoyl-CoA + NADPH + H+ <=> dodecanoyl-CoA + NADP+ [Xu 2008]; dodecenoyl-CoA + NADPH + H+ -> dodecanoyl-CoA + NADP+ [Xu 2008]; dodecenoyl-N-acetyl-cysteamine + NADPH + H+ -> dodecanoyl-N-acetyl-cysteamine + NADP+ [Xu 2008]; dodecenoyl-[Staphylococcus aureus acyl carrier protein] + NADPH + H+ -> dodecanoyl-[Staphylococcus aureus acyl carrier protein] + NADP+ [Xu 2008]; no activity with crotonyl-CoA and NADH [Xu 2008]; trans-2,3-dehydroacyl-[acyl-carrier protein] + NADPH + H+ -> acyl-[acyl-carrier protein] + NADP+ (prefers acyl carrier protein substrates carrying fatty acids with long acyl chains) [Xu 2008]; activity measurement by reduction of the trans-2-octenoyl N-acetylcysteamine as substrate and NADPH as cofactor [Kwon 2009]; crotonyl-CoA + NADPH + H+ -> ? [Yao 2013]; crotonyl-[acyl-carrier protein] + NADPH + H+ -> ? [Yao 2013]
Cofactors in Staphylococcus aureus: NADPH (dependent) [Xu 2008]; NADPH [Kwon 2009, Yao 2013]; NADH [Yao 2013]
Inhibitors (-) in Staphylococcus aureus: Hexachlorophene (half-maximal inhibition at 0.004 mM) [Heath 2000a]; triclosan (half-maximal inhibition at 0.003 mM; slow-binding inhibitor forms a stable, ternary complex with enzyme and NADP+) [Heath 2000a]; 5-chloro-2-phenoxyphenol [Xu 2008]; 5-ethyl-2-phenoxyphenol [Xu 2008]; triclosan [Xu 2008, Yao 2013]; aquastatin A (a natural inhibitor from the fungus Sporothrix sp. strain FN611, mixed-type inhibition against FabI with respect to the substrate trans-2-octenoyl N-acetylcysteamine and NADPH, prevents the growth of Staphylococcus aureus and methicillin-resistant Staphylococcus aureus with minimum inhibitory concentration of 0.016-0.032 mg/ml, overview) [Kwon 2009]; degalactosylated aquastatin A (a natural inhibitor from the fungus Sporothrix sp. strain FN611) [Kwon 2009]; AFN-1252 [Yao 2013]
Ki in Staphylococcus aureus: 0.0014 mM for aquastatin A (pH 6.5, 30°C, versus NADPH) [Kwon 2009]; 0.00161 mM for aquastatin A (pH 6.5, 30°C, versus trans-2-octenoyl N-acetylcysteamine) [Kwon 2009]; 0.000004 mM for AFN-1252 (wild type enzyme, pH and temperature not specified in the publication) [Yao 2013]; 0.000069 mM for AFN-1252 (mutant enzyme M99T, pH and temperature not specified in the publication) [Yao 2013]
IC50 in Staphylococcus aureus: 0.0032 mM for aquastatin A (FabI, pH 6.5, 30°C) [Kwon 2009]; 0.0034 mM for degalactosylated aquastatin A (FabI, pH 6.5, 30°C) [Kwon 2009]
KM in Staphylococcus aureus: for NADPH (half-maximal rate at 0.065 mM NADPH) [Heath 2000a]; for NADPH (cooperative binding with Hill coefficient 2.2) [Heath 2000a]; 8 mM for Crotonyl-N-acetyl-cysteamine (Vmax 0.0003 nmol/min/mg) [Heath 2000a]; 0.0045 mM for dodecenoyl-[Staphylococcus aureus acyl carrier protein] (wild type enzyme, at 25°C, in 100 mM Na2HPO4 buffer (pH 7.8)) [Xu 2008]; 0.008 mM for Crotonyl-N-acetyl-cysteamine (wild type enzyme, at 25°C, in 100 mM Na2HPO4 buffer (pH 7.8)) [Xu 2008]; 0.0114 mM for dodecenoyl-[Staphylococcus aureus acyl carrier protein] (mutant enzyme A95V, at 25°C, in 100 mM Na2HPO4 buffer (pH 7.8)) [Xu 2008]; 0.0115 mM for crotonyl-[Staphylococcus aureus acyl carrier protein] (wild type enzyme, at 25°C, in 100 mM Na2HPO4 buffer (pH 7.8)) [Xu 2008]; 0.0184 mM for dodecenoyl-[Staphylococcus aureus acyl carrier protein] (mutant enzyme F204S, at 25°C, in 100 mM Na2HPO4 buffer (pH 7.8)) [Xu 2008]; 0.0233 mM for dodecenoyl-N-acetyl-cysteamine (wild type enzyme, at 25°C, in 100 mM Na2HPO4 buffer (pH 7.8)) [Xu 2008]; 0.0241 mM for dodec-2-enoyl-CoA (wild type enzyme, at 25°C, in 100 mM Na2HPO4 buffer (pH 7.8)) [Xu 2008]; 0.2694 mM for NADPH (mutant enzyme A95V, at 25°C, in 100 mM Na2HPO4 buffer (pH 7.8)) [Xu 2008]; 0.4296 mM for NADPH (mutant enzyme F204S, at 25°C, in 100 mM Na2HPO4 buffer (pH 7.8)) [Xu 2008]; 1 mM for NADPH (Km above 1 mM, mutant enzyme I193S, at 25°C, in 100 mM Na2HPO4 buffer (pH 7.8)) [Xu 2008]
kcat in Staphylococcus aureus: 1.5 s-1 for Crotonyl-N-acetyl-cysteamine (wild type enzyme, at 25°C, in 100 mM Na2HPO4 buffer (pH 7.8)) [Xu 2008]; 11.6 s-1 for crotonyl-[Staphylococcus aureus acyl carrier protein] (wild type enzyme, at 25°C, in 100 mM Na2HPO4 buffer (pH 7.8)) [Xu 2008]; 18 s-1 for dodec-2-enoyl-CoA (wild type enzyme, at 25°C, in 100 mM Na2HPO4 buffer (pH 7.8)) [Xu 2008]; 18.4 s-1 for dodecenoyl-[Staphylococcus aureus acyl carrier protein] (mutant enzyme A95V, at 25°C, in 100 mM Na2HPO4 buffer (pH 7.8)) [Xu 2008]; 30.4 s-1 for dodecenoyl-N-acetyl-cysteamine (wild type enzyme, at 25°C, in 100 mM Na2HPO4 buffer (pH 7.8)) [Xu 2008]; 130.2 s-1 for NADPH (wild type enzyme, at 25°C, in 100 mM Na2HPO4 buffer (pH 7.8)) [Xu 2008]; 130.2 s-1 for dodecenoyl-[Staphylococcus aureus acyl carrier protein] (wild type enzyme, at 25°C, in 100 mM Na2HPO4 buffer (pH 7.8)) [Xu 2008]; 157.3 s-1 for dodecenoyl-[Staphylococcus aureus acyl carrier protein] (mutant enzyme F204S, at 25°C, in 100 mM Na2HPO4 buffer (pH 7.8)) [Xu 2008]; 0.038 s-1 for crotonyl-[acyl-carrier protein] (mutant enzyme Y147F, pH and temperature not specified in the publication) [Yao 2013]; 0.038 s-1 for crotonyl-[acyl-carrier protein] (mutant enzyme Y147H, pH and temperature not specified in the publication) [Yao 2013]; 0.51 s-1 for crotonyl-[acyl-carrier protein] (wild type enzyme, pH and temperature not specified in the publication) [Yao 2013]
Variants in Staphylococcus aureus: A95V (the mutant correlates with resistance to diphenyl ethers and causes a significant reduction in the affinity of the inhibitors for the enzyme) [Xu 2008]; F204S (inactive, the mutant correlates with resistance to diphenyl ethers and causes a significant reduction in the affinity of the inhibitors for the enzyme) [Xu 2008]; I193S (the mutant correlates with resistance to diphenyl ethers and causes a significant reduction in the affinity of the inhibitors for the enzyme) [Xu 2008]; K41N (strongly decreased activity for NADPH and increased activity with NADH) [Xu 2008]; R40Q (strongly decreased activity for NADPH and increased activity with NADH) [Xu 2008]; R40Q/K41N (strongly decreased activity for NADPH and increased activity with NADH) [Xu 2008]; M99T (the mutant is resistant toward inhibition by AFN-1252) [Yao 2013]; Y147F (the mutant is catalytically defective but retains its sensitivity to inhibitor AFN-1252) [Yao 2013]; Y147H (the mutant is catalytically defective but retains its sensitivity to inhibitor AFN-1252) [Yao 2013]
Molecular weight in Staphylococcus aureus: 30000 Da (SDS-PAGE) [Xu 2008]
pH optimum in Staphylococcus aureus: 6.5 (assay at) [Kwon 2009]
Temperature optimum in Staphylococcus aureus: 30 °C (assay at) [Kwon 2009]
Cloning in Staphylococcus aureus: fabI of strain RN4220 found by homology and cloned into pET15b for his-tagged overexpression [Heath 2000a]; expressed in Escherichia coli BL21(DE3)pLysS cells [Xu 2008]; expressed in Escherichia coli JP1111 cells [Yao 2013]
Purification in Staphylococcus aureus: Ni2+ affinity chromatography on his-tagged protein [Heath 2000a]; Ni2+-NTA resin chromatography [Xu 2008]; Ni-NTA column chromatography and Superdex 200 gel filtration [Yao 2013]
Application in Staphylococcus aureus: drug development (the bacterial enoyl-ACP reductase is a target for antibacterial drug development) [Kwon 2009]
Names used in Staphylococcus aureus: enoyl reductase [Xu 2008]; FabI [Xu 2008, Kwon 2009, Yao 2013]; enoyl-ACP reductase [Kwon 2009]; enoyl-acyl carrier protein reductase [Kwon 2009]; enoyl-[acyl-carrier-protein] reductase [Yao 2013]

Protein in Escherichia coli: studied in [Saito 1981, Seyama 1977, Weeks 1969, Weeks 1968, Saito 1980, Bergler 1996, Heath 2000a, Turnowsky 1989, Bergler 1992]
Reaction and mechanism in Escherichia coli: an acyl-[acyl-carrier protein] + NADP+ = a trans-2,3-dehydroacyl-[acyl-carrier protein] + NADPH + H+ (syn addition via 2Re,3Si attack on double bond) [Saito 1981]
Natural substrates and products in Escherichia coli: part of fatty acid synthesis reducing double bonds of a great varity of acyl thioesters [Saito 1981, Seyama 1977, Weeks 1969, Weeks 1968, Saito 1980, Bergler 1996, Heath 2000a, Turnowsky 1989, Bergler 1992]
Substrates and products in Escherichia coli: 2-decenoyl-[acyl-carrier protein] + NADPH -> decanoyl-[acyl-carrier protein] + NADP+ (syn addition of hydrogen via a 2-Re,3-Si attack on the double bond) [Saito 1981]; inactive with enoyl-CoA substrates [Saito 1981, Weeks 1969, Weeks 1968]; crotonyl-[acyl-carrier protein] + NADPH -> butyryl-[acyl-carrier protein] + NADP+ [Seyama 1977, Weeks 1969, Weeks 1968]; 2-hexenoyl-[acyl-carrier protein] + NADPH -> hexanoyl-[acyl-carrier protein] + NADP+ [Weeks 1969, Weeks 1968]; active on substrates with acyl chain length C4-C16 [Weeks 1969, Weeks 1968]
Cofactors in Escherichia coli: NADPH (stereospecificity of NADPH is pro-4S) [Saito 1981]; NADPH (specific for form B, i.e. hydrogen in position HB is transferred to substrate) [Seyama 1977, Saito 1980]; NADPH [Weeks 1968]; enzyme also exhibits NADPH dependent activity, if isolated at pH 6.5 [Bergler 1996]; enzyme is highly specific for NADH, even if isolated at pH 6.5 [Heath 2000a]
Inhibitors (-) in Escherichia coli: iodoacetate [Weeks 1969]; p-hydroxymercuribenzoate [Weeks 1969, Weeks 1968]; N-ethylmaleimide [Weeks 1968]; 6-methyl-2-(propane-1-sulfonyl)-4a,7a-dihydro-2H-thieno[3,2-d][1,2,3]diazaborinin-1-ol (diazaborine derivative 2b18, binds only in presence of NADH or NADPH, non-competitive inhibition, 0.2 mM lead to 25% inhibition, 0.52 mM to 50%, 1.56 mM to 80%. Increasing the inhibitor concentrations lead to preference for shorter acyl chain lengths) [Bergler 1996]; palmitoyl-CoA (0.0016 mM lead to 50% inhibition, 0.002 mM to 60%, 0.005 mM to 20%, 0.01 mM to nearly total inhibition) [Bergler 1996]
KM in Escherichia coli: for NADPH (value above 2 mM) [Heath 2000a]
Specific activity in Escherichia coli: 2.31 µmol/min/mg [Weeks 1969]; 0.008 µmol/min/mg (crude cell extract) [Bergler 1996]; 0.4 µmol/min/mg (purified by chromatography on DEAE-cellulose and Blue sepharose) [Bergler 1996]
Variants in Escherichia coli: G93S (leads to diazaborine resistance) [Bergler 1996, Turnowsky 1989, Bergler 1992]; S241F (leads to temperature sensitive growth and abolished activity) [Bergler 1996, Bergler 1992]; G93V (leads to triclosan resistance) [Heath 2000a]
Molecular weight in Escherichia coli: 33000 Da (FabI, SDS-PAGE) [Bergler 1996]
pH optimum in Escherichia coli: 6 (no measurements below pH 6 carried out) [Weeks 1969]; 6 [Weeks 1968]
pH range in Escherichia coli: 6 (inactive above pH 8, no measurement below pH 6) [Weeks 1969]; 6 [Weeks 1968]
pH stability in Escherichia coli: 7.6 (unstable at) [Weeks 1969, Weeks 1968]
Thermal stability in Escherichia coli: 55 °C (5 min stable) [Weeks 1969]; 60 °C (5 min, inactivation) [Weeks 1969]
Storage in Escherichia coli: -20°C, 10 mM phosphate buffer, pH 6.5, 5 mM 2-mercaptoethanol, inactivation in 2-3 months [Weeks 1969]; -20°C, rapidly inactivated [Bergler 1996]
Cloning in Escherichia coli: fabI in pUC118 [Bergler 1996]; envM in bacteriophage P1 [Turnowsky 1989]
Purification in Escherichia coli: which also catalyzes the reduction of enoyl-CoA substrates [Saito 1981]; no separation from NADH specific enzyme [Weeks 1969, Weeks 1968]; sonification and chromatography using DEAE-Cellulose, Sephadex G-100, Hydroxylapatite [Weeks 1969]; in BisTris puffer pH 6.5 in order to retain NADPH dependent activity which is lost at pH 7.5 [Bergler 1996]
Names used in Escherichia coli: NADPH dependent acyl-ACP reductase and NADH dependent acyl-ACP/acyl-CoA reductase activity reside on the same protein [Bergler 1996]

Protein in Bacillus subtilis: fabL (P71079) (as there is no information concerning the stereochemistry of hydrogen transfer from NADPH to substrate an appointment to EC 1.3.1.10 or EC 1.3.1.39 is impossible) [Heath 2000b]; studied in [Kim 2007]
Natural substrates and products in Bacillus subtilis: part of fatty acid synthesis reducing double bonds of a great varity of acyl thioesters [Heath 2000b]; catalyzes the NADPH-dependent reduction of trans-2-enoyl thioesters of both N-acetylcysteamine and acyl-carrier protein [Heath 2000b]
Substrates and products in Bacillus subtilis: (2E)-but-2-enoyl-[acyl carrier protein] + NADPH + H+ -> butanoyl-[acyl-carrier protein] + NADP+ [Heath 2000b]; crotonyl-[acyl-carrier protein] + NADPH -> butyryl-[acyl-carrier protein] + NADP+ [Heath 2000b]; octenoyl-N-acetyl-cysteamine + NADPH -> octanoyl-N-acetyl-cysteamine + NADP+ [Heath 2000b]; S-((2E)-oct-2-enoyl)-N-acetylcysteamine + NADPH + H+ -> S-octanoyl-N-acetylcysteamine + NADP+ [Heath 2000b]; acyl-[acyl-carrier protein] + NADP+ -> trans-2,3-dehydroacyl-[acyl-carrier protein] + NADPH + H+ [Kim 2007]
Cofactors in Bacillus subtilis: NADPH (inactive with NADH) [Heath 2000b]; NADP+ (dependent) [Kim 2007]
Inhibitors (-) in Bacillus subtilis: triclosan (half-maximal inhibition at 0.016 mM; reversible inhibitor that does not form a ternary complex; reversibly inhibited by, does not form the stable ternary complex characteristic of the FabI proteins. Expression of YgaA complements the fabI(ts) defect in Escherichia coli and conferrs complete triclosan resistance) [Heath 2000b]
IC50 in Bacillus subtilis: 0.016 mM for triclosan [Heath 2000b]
KM in Bacillus subtilis: 0.016 mM for NADPH [Heath 2000b]; 0.016 mM for NADPH (no cooperativity in binding NADPH) [Heath 2000b]
Specific activity in Bacillus subtilis: 0.18 µmol/min/mg (with octenyl-N-acetyl-cysteamine) [Heath 2000b]; 0.18 µmol/min/mg (spectrophotometric assay, S-((2E)-oct-2-enoyl)-N-acetylcysteamine as a substrate) [Heath 2000b]; 0.3 µmol/min/mg (with crotonyl-[acyl-carrier-protein]) [Heath 2000b]; 0.3 µmol/min/mg (spectrophotometric assay, (2E)-but-2-enoyl-[acyl carrier protein] as a substrate) [Heath 2000b]
Function in Bacillus subtilis: malfunction (physiological function of the enzyme is examined by knocking out the gene and determining the effect of the gene disruptions on cell growth and triclosan sensitivity, the gene is not essential) [Heath 2000b]
Variants in Bacillus subtilis: the ygaA knockout is 250fold more sensitive to the inhibitor triclosan [Heath 2000b]
Temperature optimum in Bacillus subtilis: 25 °C (assay at) [Heath 2000b]
Crystal structure in Bacillus subtilis: hanging drop vapour diffusion method with 0.04 M MgCl2, 0.05 M sodium cacodylate pH 6.0 and 11% (v/v) 2-methyl-2,4-pentanediol at 4°C [Kim 2007]
Cloning in Bacillus subtilis: expression in Escherichia coli [Heath 2000b]; fabL in pET15b for his-tagged overexpression [Heath 2000b]; expressed in Escherichia coli BL21(DE3) cells [Kim 2007]
Purification in Bacillus subtilis: Ni2+ affinity chromatography on his-tagged protein [Heath 2000b]; Ni2+ chelation chromatography [Heath 2000b]; nickel-chelated Hi-Trap column chromatography, Hi-Trap Blue HP column chromatography, Q-Sepharose column chromatography, and Superdex-75 gel filtration [Kim 2007]
Names used in Bacillus subtilis: enoyl-ACP reductase [Heath 2000b]; FabL [Heath 2000b, Kim 2007]; YgaA [Heath 2000b]; enoyl-ACP reductase III [Kim 2007]; trans-enoyl-[acyl-carrier-protein] reductase [Kim 2007]

Protein in Saccharomyces cerevisiae: scientific name not stated [Sedgwick 1980]; Saccharomyces cerevisiae [Seyama 1977]; ETR1 (P38071) (enzyme Mrf1p) [Airenne 2003]; studied in [Gurvitz 2009]
Reaction and mechanism in Saccharomyces cerevisiae: acyl-[acyl-carrier protein] + NADP+ = trans-2,3-dehydroacyl-[acyl-carrier protein] + NADPH + H+ (anti addition via 2Si,3Si attack on double bond) [Sedgwick 1980]
Natural substrates and products in Saccharomyces cerevisiae: part of fatty acid synthesis reducing double bonds of a great varity of acyl thioesters [Sedgwick 1980, Seyama 1977]; trans-2,3-dehydroacyl-[acyl-carrier protein] + NADPH -> acyl-[acyl-carrier protein] + NADP+ (reaction within the fatty acid synthase complex, indispensable for respiratory function in mitochondria) [Airenne 2003]
Substrates and products in Saccharomyces cerevisiae: crotonyl-N-acetyl-cysteamine + NADPH -> butyryl-N-acetyl-cysteamine + NADP+ (stereochemistry) [Sedgwick 1980]; crotonyl-[acyl-carrier protein] + NADPH -> butyryl-[acyl-carrier protein] + NADP+ (anti addition of hydrogen via a 2-Si,3-Si attack on the double bond) [Sedgwick 1980, Seyama 1977]; trans-2,3-dehydroacyl-[acyl-carrier protein] + NADPH -> acyl-[acyl-carrier protein] + NADP+ [Airenne 2003]; 2-trans-hexenoyl-CoA + NADPH -> ? (assay at pH 7.5, 23°C) [Gurvitz 2009]
Cofactors in Saccharomyces cerevisiae: NADPH (specific for form B, i.e. hydrogen in position HB is transferred to substrate) [Seyama 1977]; NADPH (dependent on) [Airenne 2003]
Expression in Saccharomyces cerevisiae: transcription factor Adr1p influences transcription levels of ETR1 promoter, which controls the expression of 2-trans-enoyl-ACP reductase [Gurvitz 2009]
Localisation in Saccharomyces cerevisiae: mitochondrion [Airenne 2003]; soluble [Gurvitz 2009]
Variants in Saccharomyces cerevisiae: Y73N (site-directed mutagenesis, mutant shows native fold, but only residual wild-type enzyme activity, no rescue of the enzyme-deficient mutant strain mrf1DELTA) [Airenne 2003]
pH optimum in Saccharomyces cerevisiae: 7.5 (assay at) [Gurvitz 2009]
Temperature optimum in Saccharomyces cerevisiae: 23 °C (assay at) [Gurvitz 2009]
Cloning in Saccharomyces cerevisiae: overexpression of wild-type enzyme and mutant Y73N in enzyme-deficient mutant strain BJ1991 mrf1DELTA, using the catalase 1 promotor [Airenne 2003]
Purification in Saccharomyces cerevisiae: recombinant wild-type enzyme and mutant Y73N from mutant strain BJ1991 mrf1DELTA [Airenne 2003]
Names used in Saccharomyces cerevisiae: 2-enoyl thioester reductase [Airenne 2003]; enoyl thioester reductase [Airenne 2003]; enzyme belongs to the medium-chain dehydrogenase/reductase superfamily of enzymes [Airenne 2003]; Mrf1p [Airenne 2003]; 2-trans-enoyl-ACP reductase [Gurvitz 2009]; Etr1p [Gurvitz 2009]

Protein in Porphyromonas gingivalis: fabK (Q7MAW0) [Hevener 2012, Hevener 2018]
Substrates and products in Porphyromonas gingivalis: crotonyl-[acyl-carrier protein] + NADPH + H+ -> butyryl-[acyl-carrier protein] + NADP+ [Hevener 2012]; enzyme possesses intrinsic NADPH oxidase activity in the absence of the crotonyl-CoA substrate [Hevener 2012]
Cofactors in Porphyromonas gingivalis: FMN [Hevener 2012, Hevener 2018]; NADH (poor cofactor) [Hevener 2012]; NADPH (inhibitory at high concentration) [Hevener 2012]; NADPH [Hevener 2018]
Activators (+) in Porphyromonas gingivalis: NH4Cl (required for stability and activity. Assay in presence of 0.1 M NH4Cl) [Hevener 2012]
Inhibitors (-) in Porphyromonas gingivalis: NADPH [Hevener 2012]
Ki in Porphyromonas gingivalis: 0.109 mM for NADPH (pH 7.5, 25°C) [Hevener 2012]
KM in Porphyromonas gingivalis: 0.0171 mM for NADPH (pH 7.5, 25°C) [Hevener 2012]; 0.0478 mM for crotonyl-[acyl-carrier protein] (pH 7.5, 25°C) [Hevener 2012]
Subunits in Porphyromonas gingivalis: x * 33090, calculated [Hevener 2012]; dimer (2 * 33000, calculated from sequence) [Hevener 2018]
Molecular weight in Porphyromonas gingivalis: 33090 Da (x * 33090, calculated) [Hevener 2012]; 66000 Da (gel filtration) [Hevener 2018]
pH optimum in Porphyromonas gingivalis: 7.5 [Hevener 2012]
Stability in Porphyromonas gingivalis: enzyme can be concentrated to 20 mg/ml without precipitation [Hevener 2012]
Storage in Porphyromonas gingivalis: -20°C, 30% glycerol, no significant loss of activity for at least 1 month [Hevener 2012]
Organic solvents in Porphyromonas gingivalis: dimethyl sulfoxide (up to 10%, no loss of activity) [Hevener 2012]
Crystal structure in Porphyromonas gingivalis: structure to 1.9 A resolution with endogenous FMN fully resolved and the NADPH cofactor partially resolved. FabK possesses a TIM-barrel motif, and all flexible loops are visible [Hevener 2018]
Cloning in Porphyromonas gingivalis: expression in Escherichia coli [Hevener 2012]
Purification in Porphyromonas gingivalis: recombinant protein [Hevener 2012]
Names used in Porphyromonas gingivalis: enoyl-ACP-reductase II [Hevener 2012]; FabK [Hevener 2012, Hevener 2018]; enoyl-ACP reductase II [Hevener 2018]

Protein in Bacillus cereus: fabI (Q81GI3) [Kim 2010]
Natural substrates and products in Bacillus cereus: an acyl-[acyl-carrier protein] + NADP+ -> a trans-2,3-dehydroacyl-[acyl-carrier protein] + NADPH + H+ [Kim 2010]
Substrates and products in Bacillus cereus: an acyl-[acyl-carrier protein] + NADP+ -> a trans-2,3-dehydroacyl-[acyl-carrier protein] + NADPH + H+ (assay method by consumption of beta-nicotinamide adenine dinucleotide phosphate during reduction of trans-2-octenoyl-N-acetylcysteamine as the substrate) [Kim 2010]
Cofactors in Bacillus cereus: NADP+ (FabL is NADP+-dependent, the side chain of Lys164 of the Tyr-(Xaa)6-Lys dyad at the active site forms a hydrogen bond with the hydroxyl group of the nicotinamide ribose moiety, binding structure, overview) [Kim 2010]; NADP+ (the side chain of Lys164 of the Tyr-(Xaa)6-Lys dyad at the active site forms a hydrogen bond with the hydroxyl group of the nicotinamide ribose moiety, binding structure, overview) [Kim 2010]
Inhibitors (-) in Bacillus cereus: (E)-N-(1,2-dimethyl-1H-indol-3-ylmethyl)-N-methyl-3-(7-oxo-5,6,7,8-tetrahydro-1,8-naphthyridin-3-yl)acrylamide [Kim 2010]; triclosan [Kim 2010]
Ki in Bacillus cereus: 0.00006 mM for (E)-N-(1,2-dimethyl-1H-indol-3-ylmethyl)-N-methyl-3-(7-oxo-5,6,7,8-tetrahydro-1,8-naphthyridin-3-yl)acrylamide (pH 7.0, 30°C) [Kim 2010]
Function in Bacillus cereus: metabolism (ENR is an essential enzyme in type II fatty-acid synthesis that catalyzes the last step in each elongation cycle) [Kim 2010]
Subunits in Bacillus cereus: dimer (the FabL apo form exists as a homodimer in both crystal and solution) [Kim 2010]; tetramer (the ternary complex of FabL with NADP+ or an indole naphthyridinone inhibitor forms a homotetramer) [Kim 2010]; tetramer (the ternary complex of FabL with NADP+ or the indole naphthyridinone inhibitor (E)-N-(1,2-dimethyl-1-H-indol-3-ylmethyl)-N-methyl-3-(7-oxo-5,6,7,8-tetrahydro-1,8-naphthyridin-3-yl) acrylamide forms a homotetramer) [Kim 2010]
Crystal structure in Bacillus cereus: FabL in apo form and in the ternary complex with NADP+ and an indole naphthyridinone inhibitor, X-ray diffraction structure determination and analysis [Kim 2010]; FabL in apo form and in the ternary complex with NADP+ and inhibitor (E)-N-(1,2-dimethyl-1-H-indol-3-ylmethyl)-N-methyl-3-(7-oxo-5,6,7,8-tetrahydro-1,8-naphthyridin-3-yl) acrylamide, 8 mg/ml protein in 20 mM Tris, pH 8.0, 100 mM NaCl, and 1 mM DTT, is mixed with an equal volume of reservoir solution containing 0.1 M sodium citrate pH 5.6, 8% w/v PEG 10,000 and 0.4 M magnesium acetate, hanging-drop methods, for the ternary BcFabL-NADP+-INH complex, NADP+ and inhibitor are added at the molar ratio of 1:1.5 and 1:5, respectively, equilibration in a stabilizing solution containing 0.1 M sodium citrate, pH 5.6, 8% w/v PEG 10,000, 0.4 M magnesium acetate with 30% v/v ethylene glycol as the cryoprotectant, X-ray diffraction structure determination and analysis at 2.2-3.0 A resolution [Kim 2010]
Cloning in Bacillus cereus: BcFabL from strain 6A5 is expressed in Escherichia coli strain BL21(DE3) as His6-tagged protein [Kim 2010]
Purification in Bacillus cereus: recombinant His6-tagged BcFabL from Escherichia coli strain BL21(DE3) by nickel affinity and adsorption chromatography and gel filtration [Kim 2010]
Names used in Bacillus cereus: enoyl-[acyl carrier protein] reductase [Kim 2010]; ENR [Kim 2010]; FabL [Kim 2010]

Protein in Streptomyces collinus: studied in [Wang 1996]
Natural substrates and products in Streptomyces collinus: 1-cyclohexenylcarbonyl-CoA + NADPH -> 1-cyclohexylcarbonyl-CoA + NADP+ (reaction in ansatrienin biosynthesis out of shikimic acid) [Wang 1996]; 5-hydroxycyclohex-1-enecarbonyl-CoA + NADPH -> 5-hydroxycyclohexylcarbonyl-CoA + NADP+ (reaction in ansatrienin biosynthesis out of shikimic acid) [Wang 1996]; trans-3,4-dihydroxycyclohexa-1,5-dienecarbonyl-CoA + NADPH -> trans-4,5-dihydroxycyclohexa-2-enecarbonyl-CoA + NADP+ (reaction in ansatrienin biosynthesis out of shikimic acid) [Wang 1996]
KM in Streptomyces collinus: for trans-3,4-dihydroxycyclohexa-1,5-dienecarbonyl-CoA (only impure solution available, KM and vmax in same order of magnitude as with 1-cyclohexenylcarbonyl-CoA) [Wang 1996]; 0.025 mM for 1-cyclohexenylcarbonyl-CoA (vmax 0.0075 mmol/mg/min) [Wang 1996]; 0.03 mM for 5-hydroxycyclohex-1-enecarbonyl-CoA (vmax 0.0053 mmol/mg/min) [Wang 1996]
Specific activity in Streptomyces collinus: 0.882 µmol/min/mg (crude Escherichia coli cell extract after overexpression) [Wang 1996]; 3.667 µmol/min/mg (purified, overexpressed enzyme) [Wang 1996]
Subunits in Streptomyces collinus: dimer (2 * 37000, homodimer, comparison molecular weight SDS-PAGE versus gel filtration) [Wang 1996]
Molecular weight in Streptomyces collinus: 29700 Da (ChcA, gene sequence) [Wang 1996]; 37000 Da (ChcA, SDS-PAGE, +/-2000) [Wang 1996]; 75000 Da (ChcA, gel filtration on superose 12, +/-10000) [Wang 1996]
Cloning in Streptomyces collinus: chcA in pUC18 and pET3C [Wang 1996]
Purification in Streptomyces collinus: chromatography of protein overexpressed in Escherichia coli by using Sephadex G-100, DEAE, Mono-Q HR 5/5 [Wang 1996]
Names used in Streptomyces collinus: 1-cyclohexenylcarbonyl coenzyme A reductase [Wang 1996]

References:
[Saito 1981] Saito, K.; Kawaguchi, A.; Seyama, Y.; Yamakawa, T.; Okuda, S. Steric course of reaction catalyzed by the enoyl acyl-carrier-protein reductase of Escherichia coli (1981), Eur. J. Biochem., 116, 581-586.
[Sedgwick 1980] Sedgwick, B.; Morris, C. Stereochemical course of hydrogen transfer catalysed be the enoyl reductase enzyme of the yeast fatty acid synthethase (1980), J. Chem. Soc. Chem. Commun., 1980, 96-97.
[Seyama 1977] Seyama, Y.; Kasama, T.; Yamakawa, T.; Kawaguchi, A.; Saito, K.; Okuda, S. Origin of hydrogen atoms in the fatty acids synthesized with yeast fatty acid synthetase (1977), J. Biochem., 82, 1325-1329.
[Weeks 1969] Weeks, G.; Wakil, S.J. Enoyl acyl carrier protein reductase from Escherichia coli (1969), Methods Enzymol., 14, 66-73.
[Weeks 1968] Weeks, G.; Wakil, S.J. Studies on the mechanism of fatty acid synthesis. 18. Preparation and general properties of the enoyl acyl carrier protein reductases from Escherichia coli (1968), J. Biol. Chem., 243, 1180-1189.
[Saito 1980] Saito, K.; Kawaguchi, A.; Okuda, S.; Seyama, Y.; Yamakawa, T. Incorporation of hydrogen atoms from deuterated water and stereospecifically deuterium-labeled nicotin amide nucleotides into fatty acids with the Escherichia coli fatty acid synthetase system (1980), Biochim. Biophys. Acta, 618, 202-213.
[Bergler 1996] Bergler, H.; Fuchsbichler, S.; Hoegenauer, G.; Turnowsky, F. The enoyl-[acyl-carrier-protein] reductase (FabI) of Escherichia coli, which catalyzes a key regulatory step in fatty acid biosynthesis, accepts NADH and NADPH as cofactors and is inhibited by palmitoyl-CoA (1996), Eur. J. Biochem., 242, 689-694.
[Heath 2000a] Heath, R.J.; Li, J.; Roland, G.E.; Rock, C.O. Inhibition of the Staphylococcus aureus NADPH-dependent enoyl-acyl carrier protein reductase by triclosan and hexachlorophene (2000), J. Biol. Chem., 275, 4654-4659.
[Heath 2000b] Heath, R.J.; Su, N.; Murphy, C.K.; Rock, C.O. The enoyl-[acyl-carrier-protein] reductases FabI and FabL from Bacillus subtilis (2000), J. Biol. Chem., 275, 40128-40133.
[Turnowsky 1989] Turnowsky, F.; Fuchs, K.; Jeschek, C.; Hogenauer, G. EnvM genes of Salmonella typhimurium and Escherichia coli (1989), J. Bacteriol., 171, 6555-6565.
[Bergler 1992] Bergler, H.; Hogenauer, G.; Turnowsky, F. Sequences of the envM gene and of two mutated alleles in Escherichia coli (1992), J. Gen. Microbiol., 138, 2093-2100.
[Wang 1996] Wang, P.; Denoya, C.D.; Morgenstern, M.R.; Skinner, D.D.; Kimberlee, K.W.; Digate, R.; Patton, S.; Banavali, N.; Schuler, G.; Speedie, M.K.; Reynolds, K.A. Cloning and characterization of the gene encoding 1-cyclohexenylcarbonyl coenzyme A reductase from Streptomyces collinus (1996), J. Bacteriol., 178, 6873-6881.
[Airenne 2003] Airenne, T.T.; Torkko, J.M.; Van den plas, S.; Sormunen, R.T.; Kastaniotis, A.J.; Wierenga, R.K.; Kalervo Hiltunen, J. Structure-function analysis of enoyl thioester reductase involved in mitochondrial maintenance (2003), J. Mol. Biol., 327, 47-59.
[Kim 2007] Kim, K.H.; Park, J.K.; Ha, B.H.; Moon, J.H.; Kim, E.E. Crystallization and preliminary X-ray crystallographic analysis of enoyl-ACP reductase III (FabL) from Bacillus subtilis (2007), Acta Crystallogr. Sect. F, 63, 246-248.
[Xu 2008] Xu, H.; Sullivan, T.J.; Sekiguchi, J.; Kirikae, T.; Ojima, I.; Stratton, C.F.; Mao, W.; Rock, F.L.; Alley, M.R.; Johnson, F.; Walker, S.G.; Tonge, P.J. Mechanism and inhibition of saFabI, the enoyl reductase from Staphylococcus aureus (2008), Biochemistry, 47, 4228-4236.
[Gurvitz 2009] Gurvitz, A. A novel circuit overrides Adr1p control during expression of Saccharomyces cerevisiae 2-trans-enoyl-ACP reductase Etr1p of mitochondrial type 2 fatty acid synthase (2009), FEMS Microbiol. Lett., 297, 255-260.
[Kim 2010] Kim, S.J.; Ha, B.H.; Kim, K.H.; Hong, S.K.; Shin, K.J.; Suh, S.W.; Kim, E.E. Dimeric and tetrameric forms of enoyl-acyl carrier protein reductase from Bacillus cereus (2010), Biochem. Biophys. Res. Commun., 400, 517-522.
[Kwon 2009] Kwon, Y.J.; Fang, Y.; Xu, G.H.; Kim, W.G. Aquastatin A, a new inhibitor of enoyl-acyl carrier protein reductase from Sporothrix sp. FN611 (2009), Biol. Pharm. Bull., 32, 2061-2064.
[Hevener 2012] Hevener, K.E.; Mehboob, S.; Boci, T.; Truong, K.; Santarsiero, B.D.; Johnson, M.E. Expression, purification and characterization of enoyl-ACP reductase II, FabK, from Porphyromonas gingivalis (2012), Protein Expr. Purif., 85, 100-108.
[Yao 2013] Yao, J.; Maxwell, J.B.; Rock, C.O. Resistance to AFN-1252 arises from missense mutations in Staphylococcus aureus enoyl-acyl carrier protein reductase (FabI) (2013), J. Biol. Chem., 288, 36261-36271.
[Hevener 2018] Hevener, K.; Santarsiero, B.; Lee, H.; Jones, J.; Boci, T.; Johnson, M.; Mehboob, S. Structural characterization of Porphyromonas gingivalis enoyl-ACP reductase II (FabK) (2018), Acta Crystallogr. Sect. F, 74, 105-112 .